Relations of Homo sapiens (alpha-D-mannosyl)7-beta-D-mannosyl-diacetylchitobiosyldiphosphodolichol in Recon X, through Pathway Commons
The pairs below are inferred automatically from reactions and complexes. Any citations are for those, not for the pair itself.

(alpha-D-mannosyl)7-beta-D-mannosyl-diacetylchitobiosyldiphosphodolichol is produced from (alpha-D-mannosyl)6-beta-D-mannosyl-diacetylchitobiosyldiphosphodolichol; dolichyl D-mannosyl phosphate.
(alpha-D-mannosyl)7-beta-D-mannosyl-diacetylchitobiosyldiphosphodolichol is used to produce alpha-Man-(1->2)-alpha-Man-(1->2)-alpha-Man-(1->3)-[alpha-Man-(1->2)-alpha-Man-(1->3)-[alpha-Man-(1->2)-alpha-Man-(1->6)]-alpha-Man-(1->6)]-beta-Man-(1->4)-beta-GlcNAc-(1->4)-alpha-GlcNAc(PP-Dol); dolichyl phosphate(2-).
(alpha-D-mannosyl)7-beta-D-mannosyl-diacetylchitobiosyldiphosphodolichol reacts with dolichyl D-mannosyl phosphate.